TOMM7: pathway-derived functional interactions
Reactome functional interaction network. Organism: Homo sapiens.

TOMM7 acts on [catalysis, same complex] TOMM40.
TOMM7 acts on [catalysis] PINK1.
TOMM7 is functionally linked, without direction, to [same complex] TOMM20, TOMM22, TOMM5, TOMM6, TOMM70.